GlcNAc-P-P-Und epimerase
KEGG ortholog K19997
Symbol: gnu
EC: 5.1.3.26

Functional classification
* KEGG Orthology (KO) > Brite Hierarchies > Protein families: metabolism > Lipopolysaccharide biosynthesis proteins
* Enzymes > 5. Isomerases > 5.1  Racemases and epimerases > 5.1.3  Acting on carbohydrates and derivatives > 5.1.3.26  N-acetyl-alpha-D-glucosaminyl-diphospho-ditrans,octacis-undecaprenol 4-epimerase
* Lipopolysaccharide biosynthesis proteins > O-antigen repeat unit

Cross-references
* COG: COG0451

References
* Rush JS et al. A novel epimerase that converts GlcNAc-P-P-undecaprenol to GalNAc-P-P-undecaprenol in Escherichia coli O157. J Biol Chem 285:1671-80 (2010) doi:10.1074/jbc.M109.061630
